TGFB2-mediated signaling pathway (Human)
GO-CAM causal activity model. Organism: Homo sapiens.
Gene products: SMAD2, TGFB2, TGFBR1, TGFBR2

Steps, upstream to downstream:
1. cytokine activity, enabled by TGFB2 [biological aspect of ancestor: GO_REF:0000033]
   input: TGFBR2 [PMID 16300789]
   occurs in: extracellular region [GO_REF:0000033]
   part of: transforming growth factor beta receptor signaling pathway [PMID 11157754]
   directly positively regulates (+) step 2 (TGFBR2 transforming growth factor beta receptor activity, type II) [biological aspect of ancestor: GO_REF:0000033]
2. transforming growth factor beta receptor activity, type II, enabled by TGFBR2 [direct assay: PMID 7774578]
   input: TGFBR1 [PMID 7774578]
   occurs in: plasma membrane [PMID 25893292]
   part of: transforming growth factor beta receptor signaling pathway [PMID 12015308]
   directly positively regulates (+) step 3 (TGFBR1 transforming growth factor beta receptor activity, type I) [direct assay: PMID 8635485]
3. transforming growth factor beta receptor activity, type I, enabled by TGFBR1 [direct assay: PMID 8752209]
   input: SMAD2 [PMID 9346908]
   occurs in: plasma membrane [PMID 21791611]
   part of: transforming growth factor beta receptor signaling pathway [PMID 11157754]
   directly positively regulates (+) step 4 (SMAD2 DNA-binding transcription factor activity) [direct assay: PMID 8752209]
4. DNA-binding transcription factor activity, enabled by SMAD2 [direct assay: PMID 17438144]
   occurs in: nucleus [PMID 16751101]
   part of: transforming growth factor beta receptor signaling pathway [PMID 18548003]